2-deoxy-D-ribose 1-phosphate degradation: steps and enzymes across species

Class: Carbohydrate degradation. Curated in 405 organisms.

Sub-pathway: D-glyceraldehyde 3-phosphate and acetaldehyde from 2-deoxy-alpha-D-ribose 1-phosphate
Step 1 of 2:
- Phosphopentomutase (EC 5.4.2.7), 274 proteins: 2-deoxy-alpha-D-ribose 1-phosphate = 2-deoxy-D-ribose 5-phosphate; alpha-D-ribose 1-phosphate = D-ribose 5-phosphate
- Phosphopentomutase 1 (EC 5.4.2.7), 1 protein: 2-deoxy-alpha-D-ribose 1-phosphate = 2-deoxy-D-ribose 5-phosphate; alpha-D-ribose 1-phosphate = D-ribose 5-phosphate
- Phosphopentomutase 2 (EC 5.4.2.7), 1 protein: 2-deoxy-alpha-D-ribose 1-phosphate = 2-deoxy-D-ribose 5-phosphate; alpha-D-ribose 1-phosphate = D-ribose 5-phosphate
Step 2 of 2:
- Deoxyribose-phosphate aldolase (EC 4.1.2.4), 308 proteins: 2-deoxy-D-ribose 5-phosphate = D-glyceraldehyde 3-phosphate + acetaldehyde
- Deoxyribose-phosphate aldolase 1 (EC 4.1.2.4), 14 proteins: 2-deoxy-D-ribose 5-phosphate = D-glyceraldehyde 3-phosphate + acetaldehyde
- Deoxyribose-phosphate aldolase 2 (EC 4.1.2.4), 14 proteins: 2-deoxy-D-ribose 5-phosphate = D-glyceraldehyde 3-phosphate + acetaldehyde
- Putative deoxyribose-phosphate aldolase (EC 4.1.2.4), 1 protein: 2-deoxy-D-ribose 5-phosphate = D-glyceraldehyde 3-phosphate + acetaldehyde
